# NAC domain-containing protein
KEGG ortholog K28550
Symbol: CUC, NAM

Functional classification
- KEGG Orthology (KO) > Brite Hierarchies > Protein families: genetic information processing > Transcription factors
- Transcription factors > Eukaryotic type > Other transcription factors > NAC

Genes in model organisms
- Arabidopsis thaliana (thale cress): CUC3, NAC038, NAC046, CUC1, NAC058, NAC3, NAC080, ANAC087, NAC6, CUC2, NAC100
- Oryza sativa japonica (Japanese rice): 4324532, 4326295, 4329768, 4332714, 4333488, NAC2, 4340969, 4344324, 4346008, 4347465, 4349649, NAC45, NAC077, 9266817

References
- Taoka K et al. The NAC domain mediates functional specificity of CUP-SHAPED COTYLEDON proteins. Plant J 40:462-73 (2004) doi:10.1111/j.1365-313X.2004.02238.x
- Oda-Yamamizo C et al. The NAC transcription factor ANAC046 is a positive regulator of chlorophyll degradation and senescence in Arabidopsis leaves. Sci Rep 6:23609 (2016) doi:10.1038/srep23609
- Ooka H et al. Comprehensive analysis of NAC family genes in Oryza sativa and Arabidopsis thaliana. DNA Res 10:239-47 (2003) doi:10.1093/dnares/10.6.239
